Pathway figure: CRISPR Cas9-mediated ablation of pyruvate carboxylase gene in colon cancer cell line HT-29 inhibits growth and migration, induces apoptosis and increases sensitivity to 5-fluorouracil and glutaminase inhibitor
Paper: CRISPR Cas9-mediated ablation of pyruvate carboxylase gene in colon cancer cell line HT-29 inhibits growth and migration, induces apoptosis and increases sensitivity to 5-fluorouracil and glutaminase inhibitor. Jarunya Ngamkham, et al. Front Oncol. 2022;12:966089. PMC9684343, F7
Automatic matches of the figure's words to Homo sapiens gene names (unchecked): PC, IDH2, FASN, IDH1

Caption: A schematic diagram showing metabolic stress-induced apoptosis in PC KO HT29 cells exposed to CB-839 or 5-FU. X, inhibition or perturbation of pathway; (↓) down-regulation. ACC1, acetyl-CoA carboxylase 1; AST, aspartate aminotransferase; dTMP, deoxythymidine monophosphate; dUMP, deoxyuridine monophosphate; FASN, fatty acid synthase; GDH, glutamate dehydrogenase; GLS1, glutaminase 1; IDH1, 2, 3, isocitrate dehydrogenase 1, 2, 3; OAA, oxaloacetate; PC, pyruvate carboxylase; p53, tumor protein 53; PDH, pyruvate dehydrogenase; TS, thymidylate synthase.
